Candidate Homo sapiens genes, from OCR of the figure and alias matching: DLG4, GRIN2B, NOS1AP, NOS1, CAMK4, CAMK2G, CAMK1, CAMK1D, CAMK1G, CAMK2A, CAMK2B, CAMK2D

Caption: NMDAR/PSD95/nNOS signaling pathway
Paper: Ischemic stroke and intervention strategies based on the timeline of stroke progression: Review and prospects. Anning Xu, et al. Acta Pharm Sin B. 2025 Sep;15(9). PMC12491693, F6
Pathway figure: Ischemic stroke and intervention strategies based on the timeline of stroke progression: Review and prospects
